Heterochromatin structure of the telomeric and subtelomeric regions

Organism: Plasmodium falciparum 3D7
Source: Malaria Parasite Metabolic Pathways (MPMP)

Roles in the map and the genes that fill them:
- Alba: PF3D7_0216200 (alba domain-containing protein, putative)
- AP2-HC: PF3D7_1456000 (AP2 domain transcription factorAP2-HC)
- HP1: PF3D7_1220900 (heterochromatin protein 1)
- ORC1: PF3D7_1203000 (origin recognition complex subunit 1)
- Sip2: PF3D7_0604100 (SPE2-interacting protein transcription factor with AP2 domain(s))
- Sir2: PF3D7_1328800 (transcriptional regulatory protein sir2a)
- Sir2: PF3D7_1451400 (transcriptional regulatory protein sir2b)

Category: Genetic Information Processing > Chromosome structure (Mitosis and Chromosome Separation)
